Pathway: polypeptide chain elongation
Organism: Bdellovibrio bacteriovorus (strain ATCC 15356 / DSM 50701 / NCIMB 9529 / HD100)

Class: Protein biosynthesis

Member: Elongation factor P, gene efp (Bd2491), UniProt Q6MKB4
  Location: Cytoplasm
  Function: Involved in peptide bond synthesis. Stimulates efficient translation and peptide-bond synthesis on native or reconstituted 70S ribosomes in vitro. Probably functions indirectly by altering the affinity of the ribosome for aminoacyl-tRNA, thus increasing their reactivity as acceptors for peptidyl transferase.
  Evidence for the pathway: by sequence model
